Organism: Salmonella paratyphi A (strain ATCC 9150 / SARB42)

Sub-pathway: D-glyceraldehyde 3-phosphate and glycerone phosphate from D-glucose
Step 2 of 4: Glucose-6-phosphate isomerase, gene pgi (SPA4038), UniProt Q5PL07, EC 5.3.1.9
  alpha-D-glucose 6-phosphate = beta-D-fructose 6-phosphate [RHEA:11816]
  Location: Cytoplasm
  Evidence for the pathway: by sequence model
Step 3 of 4: ATP-dependent 6-phosphofructokinase, gene pfkA (SPA3905), UniProt Q5PIR6, EC 2.7.1.11
  beta-D-fructose 6-phosphate + ATP = beta-D-fructose 1,6-bisphosphate + ADP + H(+) [RHEA:16109]
  Cofactors: Mg(2+)
  Regulation: Allosterically activated by ADP and other diphosphonucleosides, and allosterically inhibited by phosphoenolpyruvate.
  Location: Cytoplasm
  Evidence for the pathway: by sequence model

Sub-pathway: D-glyceraldehyde 3-phosphate from glycerone phosphate
Step 1 of 1: Triosephosphate isomerase, gene tpiA (SPA3924), UniProt Q5PJE0, EC 5.3.1.1
  D-glyceraldehyde 3-phosphate = dihydroxyacetone phosphate [RHEA:18585]
  Location: Cytoplasm
  Function: Involved in the gluconeogenesis. Catalyzes stereospecifically the conversion of dihydroxyacetone phosphate (DHAP) to D-glyceraldehyde-3-phosphate (G3P).
  Evidence for the pathway: by sequence model

Sub-pathway: pyruvate from D-glyceraldehyde 3-phosphate
Step 2 of 5: Phosphoglycerate kinase, gene pgk (SPA2940), UniProt Q5PJI6, EC 2.7.2.3
  (2R)-3-phosphoglycerate + ATP = (2R)-3-phospho-glyceroyl phosphate + ADP [RHEA:14801]
  Location: Cytoplasm
  Evidence for the pathway: by sequence model
Step 3 of 5: 2,3-bisphosphoglycerate-dependent phosphoglycerate mutase, gene gpmA (SPA1980), UniProt Q5PG75, EC 5.4.2.11
  (2R)-2-phosphoglycerate = (2R)-3-phosphoglycerate [RHEA:15901]
  Evidence for the pathway: by sequence model
Step 3 of 5: Probable phosphoglycerate mutase GpmB, gene gpmB (SPA4395), UniProt Q5PK44, EC 5.4.2.-
  (2R)-2-phosphoglycerate = (2R)-3-phosphoglycerate [RHEA:15901]
  Evidence for the pathway: by sequence model
Step 3 of 5: 2,3-bisphosphoglycerate-independent phosphoglycerate mutase, gene gpmI (SPA3556), UniProt Q5PBZ2, EC 5.4.2.12
  (2R)-2-phosphoglycerate = (2R)-3-phosphoglycerate [RHEA:15901]
  Cofactors: Mn(2+)
  Evidence for the pathway: by sequence model
Step 4 of 5: Enolase, gene eno (SPA2809), UniProt Q5PEH4, EC 4.2.1.11
  (2R)-2-phosphoglycerate = phosphoenolpyruvate + H2O [RHEA:10164]
  Cofactors: Mg(2+)
  Location: Cytoplasm. Secreted. Cell surface
  Evidence for the pathway: by sequence model

Pathway: glycolysis (carbohydrate degradation) in Salmonella paratyphi A (strain ATCC 9150 / SARB42).
